Ankrah2021 - Genome scale metabolic model of Drosophila gut microbe Lactobacillus plantarum (BioModels MODEL2002040006): Citric acid cycle
Organism: Lactiplantibacillus plantarum
6 reactions and 16 genes.

1. Fumarase (FUM), EC 4.2.1.2
   L-Malate <=> Fumarate + H2O  (cytoplasm)
   Genes: LpDm1_1711

2. Fumarate reductase NADH (FRDx), EC 1.3.5.4
   Fumarate + H+ + NADH <=> NAD+ + Succinate  (cytoplasm)
   Genes: LpDm1_2544 or LpDm1_0019 or LpDm1_1047 or LpDm1_1562 or LpDm1_1712 or LpDm1_2213 or LpDm1_3067

3. SUCD3BC, EC 1.3.5.1
   Menaquinone 7 + Succinate <=> Fumarate + Menaquinol 7  (cytoplasm)
   Genes: LpDm1_1562 or LpDm1_3067 or LpDm1_0019 or LpDm1_1047

4. Citrate lyase (CITL), EC 4.1.3.6
   Citrate => Acetate + Oxaloacetate  (cytoplasm)
   Genes: LpDm1_1132 and LpDm1_1123 and LpDm1_1122 and LpDm1_1121 and LpDm1_1120 and LpDm1_1713

5. Malate dehydrogenase (MDH), EC 1.1.1.37
   L-Malate + NAD+ <=> H+ + NADH + Oxaloacetate  (cytoplasm)
   Genes: LpDm1_2525

6. Pyruvate carboxylase (PC), EC 6.4.1.1
   ATP + Bicarbonate + Pyruvate => ADP + H+ + Oxaloacetate + Phosphate  (cytoplasm)
   Genes: LpDm1_0402